# MYDGF
Organism: Homo sapiens

Complexes listed under this subunit:
1. MYDGF x2 [PDB; PDB:6svl, PDB:6svk]